Relations of Homo sapiens WDR4 in Comparative Toxicogenomics Database, through Pathway Commons
Pathway Commons computed the links between genes from records about chemicals. Many just mean that two genes share a chemical or a treatment in the cited papers.

WDR4 has its expression controlled by INS [PMID 28628672]; PIK3CA [PMID 20453058].
WDR4 has its state changed by OGA.
WDR4 is affected by (-)-epigallocatechin 3-gallate [PMID 22079256]; 17beta-estradiol [PMID 21453500, 31614463]; 2-palmitoylglycerol [PMID 37199045]; 3-isobutyl-1-methyl-7H-xanthine [PMID 28628672]; 4-phenylbutyric acid [PMID 14583596]; 5-fluorouracil [PMID 16510598]; Copper [PMID 20971185]; Vitamin E [PMID 19244175]; acrolein [PMID 32699268]; acrylamide [PMID 32763439]; afimoxifene [PMID 21233418]; aflatoxin B1 [PMID 30157460]; all-trans-retinoic acid [PMID 23724009, 33167477]; alpha-pinene [PMID 32699268]; benzo[a]pyrene [PMID 20064835, 22228805, 26001963]; benzo[a]pyrene diol epoxide I [PMID 19150397]; bis(2-chloroethyl) sulfide [PMID 25102026]; bisphenol A [PMID 29275510, 33670352]; bisphenol F [PMID 28628672]; chromium(6+) [PMID 30690063]; cisplatin [PMID 27594783]; cobalt dichloride [PMID 19320972, 22202117]; coumestrol [PMID 19167446]; dexamethasone [PMID 28628672]; dicrotophos [PMID 28302478].
WDR4 is affected by dioxygen [PMID 26516004]; enzyme inhibitor [PMID 23301498]; estrogen [PMID 21233418]; ethyl methanesulfonate [PMID 23649840]; formaldehyde [PMID 23649840]; genistein [PMID 18847459]; indometacin [PMID 28628672]; lead(0) [PMID 19921347]; methyl methanesulfonate [PMID 23649840]; nickel atom [PMID 25583101]; ozone [PMID 32699268]; paracetamol [PMID 21420995, 33387578]; potassium chromate [PMID 22079256, 22714537]; progesterone [PMID 21453500]; sodium arsenite [PMID 34032870]; trichostatin A [PMID 28542535]; urethane [PMID 28818685]; valproic acid [PMID 17292431, 23179753, 25979313]; volatile organic compound [PMID 32699268]; zinc dichloride [PMID 22202117].